Organism: Lawsonia intracellularis (strain PHE/MN1-00)

Sub-pathway: N(2)-acetyl-L-ornithine from L-glutamate
Step 2 of 4: Acetylglutamate kinase, gene argB (LI0333), UniProt Q1MRI7, EC 2.7.2.8
  N-acetyl-L-glutamate + ATP = N-acetyl-L-glutamyl 5-phosphate + ADP [RHEA:14629]
  Location: Cytoplasm
  Function: Catalyzes the ATP-dependent phosphorylation of N-acetyl-L-glutamate.
  Evidence for the pathway: by sequence model

Sub-pathway: carbamoyl phosphate from bicarbonate
Step 1 of 1: Carbamoyl phosphate synthase small chain, gene carA (LI0990), UniProt Q1MPN3, EC 6.3.5.5
  hydrogencarbonate + L-glutamine + 2 ATP + H2O = carbamoyl phosphate + L-glutamate + 2 ADP + phosphate + 2 H(+) [RHEA:18633]
  L-glutamine + H2O = L-glutamate + NH4(+) [RHEA:15889]
  Evidence for the pathway: by sequence model

Sub-pathway: L-arginine from L-ornithine and carbamoyl phosphate
Step 2 of 3: Argininosuccinate synthase, gene argG (LI0656), UniProt Q1MQL7, EC 6.3.4.5
  L-citrulline + L-aspartate + ATP = 2-(N(omega)-L-arginino)succinate + AMP + diphosphate + H(+) [RHEA:10932]
  Location: Cytoplasm
  Evidence for the pathway: by sequence model
Step 3 of 3: Argininosuccinate lyase, gene argH (LI0657), UniProt Q1MQL6, EC 4.3.2.1
  2-(N(omega)-L-arginino)succinate = fumarate + L-arginine [RHEA:24020]
  Location: Cytoplasm
  Evidence for the pathway: by sequence model

Pathway: L-arginine biosynthesis (amino-acid biosynthesis) in Lawsonia intracellularis (strain PHE/MN1-00).
